OR52E6 (olfactory receptor, family 52, subfamily E, member 6)
Signalling relations curated in SPIKE. Organism: Homo sapiens.

- Member of: Olfactory receptors-F52 (family)